Caption: Glucose metabolism. Glucose is first phosphorylated to glucose-6-phosphate (glucose-6-P), which has three fates that correspond to the three main functions of glucose. First, energy can be stored as glycogen. Glycogen can later be mobilized and subsequently metabolized to pyruvate. Second, energy in the form of ATP can be produced by glucose-6-P entering glycolysis, supplying pyruvate for the tricarboxylic acid (TCA) cycle in the mitochondria and the associated oxidative phosphorylation. Glycolysis produces ATP and NADH. Depending on the cell type, pyruvate can also be converted into lactate through the action of lactate dehydrogenase (LDH). Third, reducing equivalents in the form of NADPH are produced in the pentose phosphate pathway (PPP).
Paper: Nutrition Therapy, Glucose Control, and Brain Metabolism in Traumatic Brain Injury: A Multimodal Monitoring Approach. Pedro Kurtz, et al. Front Neurosci. 2020;14:190. PMC7105880, FIGURE 3
Pathway figure: Glucose metabolism
